PlexinA1-NRP1-SEMA3A complex

Organism: Homo sapiens

Subunits
Neuropilin-1 (NRP1, UniProt O14786). The membrane-bound isoform 1 is a receptor involved in the development of the cardiovascular system, in angiogenesis, in the formation of certain neuronal circuits and in organogenesis outside the nervous system. It mediates the chemorepulsant activity of semaphorins. It binds to semaphorin 3A, The PLGF-2 isoform of PGF, The VEGF-165 isoform of VEGF and VEGF-B. Coexpression with KDR results in increased VEGF-165 binding to KDR as well as increased chemotaxis. It may regulate VEGF-induced angiogenesis.
Plexin-A1 (PLXNA1, UniProt Q9UIW2). Coreceptor for SEMA3A, SEMA3C, SEMA3F and SEMA6D. Necessary for signaling by class 3 semaphorins and subsequent remodeling of the cytoskeleton. Plays a role in axon guidance, invasive growth and cell migration. Class 3 semaphorins bind to a complex composed of a neuropilin and a plexin. The plexin modulates the affinity of the complex for specific semaphorins, and its cytoplasmic domain is required for the activation of down-stream signaling events in the cytoplasm (By similarity).
Semaphorin-3A (SEMA3A, UniProt Q14563). Involved in the development of the olfactory system and in neuronal control of puberty. Induces the collapse and paralysis of neuronal growth cones. Could serve as a ligand that guides specific growth cones by a motility-inhibiting mechanism. Binds to the complex neuropilin-1/plexin-1.